MNXR166435: quinoline 2-oxidoreductase

Reaction: AH2 + 5-hydroxyquinolin-2(1H)-one = A + quinolin-5-ol + H2O
Not balanced or not checked.
EC numbers: 1.3.99.17 (quinoline 2-oxidoreductase)

The same reaction in each source database:
- Rhea 25912: quinolin-5-ol + A + H2O = 5-hydroxyquinolin-2(1H)-one + AH2
